FMN hydrolase (Flavin mononucleotide hydrolase 1, chloroplatic, FHY1, UniProt Q84VZ1)

Organism: Arabidopsis thaliana
Cofactors: Magnesium
EC: 3.1.3.102;3.1.3.104

Reactions catalysed
Flavin Mononucleotide + Water => Riboflavin + Phosphate
Flavin Mononucleotide + Water <= Riboflavin + Phosphate
5-Amino-6-(5'-phospho-D-ribitylamino)uracil + Water => 5-Amino-6-(D-ribitylamino)uracil + Phosphate

Function
FMN hydrolase that catalyzes the dephosphorylation of flavin mononucleotide (FMN) to riboflavin (PubMed:22002057, PubMed:24123841, PubMed:27490826). Can also dephosphorylate 5-amino-6-(5-phospho-D-ribitylamino)uracil, also known as ARPP (PubMed:24123841, PubMed:27490826). Not required for riboflavin biosynthesis in planta, but may help maintaining flavin homeostasis within chloroplasts (PubMed:27490826).